A logical model

- ZEB1: level 1 if SMAD2_3_4 = 0 and SNAI2 = 0 and miR_200_b = 0 and miR_200_c = 0 and b_catenin_TCF4 = 0 and Hif1a_High = 1 or SMAD2_3_4 = 0 and SNAI2 = 0 and miR_200_b = 0 and miR_200_c = 0 and b_catenin_TCF4 = 1 or SMAD2_3_4 = 0 and SNAI2 = 1 or SMAD2_3_4 = 1 and SNAI2 = 0 and Twist = 0 and miR_200_b = 0 and miR_200_c = 0 and b_catenin_TCF4 = 0 and Hif1a_High = 1 or SMAD2_3_4 = 1 and SNAI2 = 0 and Twist = 0 and miR_200_b = 0 and miR_200_c = 0 and b_catenin_TCF4 = 1 or SMAD2_3_4 = 1 and SNAI2 = 0 and Twist = 1 or SMAD2_3_4 = 1 and SNAI2 = 1; otherwise 0
   inputs: SMAD2_3_4 (activates), SNAI2 (activates), Twist (activates), miR_200_b (inhibits), miR_200_c (inhibits), b_catenin_TCF4 (activates), Hif1a_High (activates)
- ZEB2: level 1 if NfkB = 0 and SMAD2_3_4 = 0 and miR_200_c = 0 and Hif1a_High = 1 or NfkB = 0 and SMAD2_3_4 = 1 and miR_200_c = 0 or NfkB = 1 and SMAD2_3_4 = 0 and miR_200_c = 0 and Hif1a_basal = 0 and Hif1a_High = 1 or NfkB = 1 and SMAD2_3_4 = 0 and miR_200_c = 0 and Hif1a_basal = 1 or NfkB = 1 and SMAD2_3_4 = 1 and miR_200_c = 0; otherwise 0
   inputs: NfkB (activates), SMAD2_3_4 (activates), miR_200_c (inhibits), Hif1a_basal (activates), Hif1a_High (activates)
- HMGA1: level 1 if ZEB2 = 0 and N_bcatenin_H = 1 and b_catenin_TCF4 = 1 or ZEB2 = 1; otherwise 0
   inputs: ZEB2 (activates), N_bcatenin_H (activates), b_catenin_TCF4 (activates)
- N_bcatenin_H: level 1 if GSK3 = 0 and J_acatenin = 0 and N_bcatenin = 1 and miR_34 = 0 or GSK3 = 0 and J_acatenin = 1 and N_bcatenin = 1 and SMAD2_3_4 = 1 and miR_34 = 0 or GSK3 = 1 and J_acatenin = 0 and N_bcatenin = 1 and miR_34 = 0 and miR_200_b = 0 and miR_200_c = 0 and CyclinE = 0 and CyclinA = 0 or GSK3 = 1 and J_acatenin = 0 and N_bcatenin = 1 and miR_34 = 0 and miR_200_b = 0 and miR_200_c = 1 and Hif1a_High = 1 and CyclinE = 0 and CyclinA = 0 or GSK3 = 1 and J_acatenin = 0 and N_bcatenin = 1 and miR_34 = 0 and miR_200_b = 1 and Hif1a_High = 1 and CyclinE = 0 and CyclinA = 0 or GSK3 = 1 and J_acatenin = 1 and N_bcatenin = 1 and SMAD2_3_4 = 1 and miR_34 = 0 and miR_200_b = 0 and miR_200_c = 0 and CyclinE = 0 and CyclinA = 0 or GSK3 = 1 and J_acatenin = 1 and N_bcatenin = 1 and SMAD2_3_4 = 1 and miR_34 = 0 and miR_200_b = 0 and miR_200_c = 1 and Hif1a_High = 1 and CyclinE = 0 and CyclinA = 0 or GSK3 = 1 and J_acatenin = 1 and N_bcatenin = 1 and SMAD2_3_4 = 1 and miR_34 = 0 and miR_200_b = 1 and Hif1a_High = 1 and CyclinE = 0 and CyclinA = 0; otherwise 0
   inputs: GSK3 (inhibits), J_acatenin (inhibits), N_bcatenin (activates), SMAD2_3_4 (activates), miR_34 (inhibits), miR_200_b (inhibits), miR_200_c (inhibits), Hif1a_High (activates), CyclinE (inhibits), CyclinA (inhibits)
- bcatenin_Hif1a_complex: level 1 if Src_High = 1 and N_bcatenin_H = 0 and b_catenin_TCF4 = 1 and Hif1a_High = 1 and ROS = 1 or Src_High = 1 and N_bcatenin_H = 1 and Hif1a_High = 1 and ROS = 1; otherwise 0
   inputs: Src_High (activates), N_bcatenin_H (activates), b_catenin_TCF4 (activates), Hif1a_High (activates), ROS (activates)
- Ecadherin_mRNA: level 1 if MCRIP1 = 0 and SNAI1 = 0 or MCRIP1 = 0 and SNAI1 = 1 and SNAI2 = 0 or MCRIP1 = 0 and SNAI1 = 1 and SNAI2 = 1 and Twist = 0 or MCRIP1 = 0 and SNAI1 = 1 and SNAI2 = 1 and Twist = 1 and ZEB1_H = 0 and ZEB1 = 0 or MCRIP1 = 0 and SNAI1 = 1 and SNAI2 = 1 and Twist = 1 and ZEB1_H = 0 and ZEB1 = 1 and ZEB2 = 0 or MCRIP1 = 0 and SNAI1 = 1 and SNAI2 = 1 and Twist = 1 and ZEB1_H = 1 and ZEB1 = 0 or MCRIP1 = 1 and SNAI1 = 0 or MCRIP1 = 1 and SNAI1 = 1 and SNAI2 = 0 or MCRIP1 = 1 and SNAI1 = 1 and SNAI2 = 1 and Twist = 0 or MCRIP1 = 1 and SNAI1 = 1 and SNAI2 = 1 and Twist = 1 and ZEB1_H = 0 or MCRIP1 = 1 and SNAI1 = 1 and SNAI2 = 1 and Twist = 1 and ZEB1_H = 1 and ZEB1 = 0 or MCRIP1 = 1 and SNAI1 = 1 and SNAI2 = 1 and Twist = 1 and ZEB1_H = 1 and ZEB1 = 1 and ZEB2 = 0; otherwise 0
   inputs: MCRIP1 (activates), SNAI1 (inhibits), SNAI2 (inhibits), Twist (inhibits), ZEB1_H (inhibits), ZEB1 (inhibits), ZEB2 (inhibits)
- b_catenin_TCF4: level 1 if SNAI1 = 1 and SNAI2 = 1 and miR_200_c = 0 and N_bcatenin_H = 1 and Hif1a_High = 0 or SNAI1 = 1 and SNAI2 = 1 and miR_200_c = 0 and N_bcatenin_H = 1 and Hif1a_High = 1 and ROS = 0; otherwise 0
   inputs: SNAI1 (activates), SNAI2 (activates), miR_200_c (inhibits), N_bcatenin_H (activates), Hif1a_High (inhibits), ROS (inhibits)
- TGFb_secr: level 1 if miR_200_b = 0 and miR_200_c = 0 and b_catenin_TCF4 = 0 and Hif1a_basal = 0 and Hif1a_High = 1 and Casp3 = 0 or miR_200_b = 0 and miR_200_c = 0 and b_catenin_TCF4 = 0 and Hif1a_basal = 1 and Hif1a_High = 0 and pVHL = 0 and Casp3 = 0 or miR_200_b = 0 and miR_200_c = 0 and b_catenin_TCF4 = 0 and Hif1a_basal = 1 and Hif1a_High = 1 and Casp3 = 0 or miR_200_b = 0 and miR_200_c = 0 and b_catenin_TCF4 = 1 and Casp3 = 0; otherwise 0
   inputs: miR_200_b (inhibits), miR_200_c (inhibits), b_catenin_TCF4 (activates), Hif1a_basal (activates), Hif1a_High (activates), pVHL (inhibits), Casp3 (inhibits)
- Hypoxia: level 1 if Hypoxia = 1; otherwise 0
   inputs: Hypoxia (activates)
- Hif1a_basal: level 1 if ERK = 0 and mTORC1 = 0 and Hypoxia = 0 and pVHL = 0 and miR_17_92 = 0 and FIH = 0 or ERK = 0 and mTORC1 = 0 and Hypoxia = 0 and pVHL = 1 and PHD1_2 = 0 and miR_17_92 = 0 and FIH = 0 or ERK = 0 and mTORC1 = 0 and Hypoxia = 1 and pVHL = 0 and miR_17_92 = 0 or ERK = 0 and mTORC1 = 0 and Hypoxia = 1 and pVHL = 1 and PHD1_2 = 0 and miR_17_92 = 0 or ERK = 0 and mTORC1 = 1 and S6K = 0 and Hypoxia = 0 and pVHL = 0 and miR_17_92 = 0 and FIH = 0 or ERK = 0 and mTORC1 = 1 and S6K = 0 and Hypoxia = 0 and pVHL = 1 and PHD1_2 = 0 and miR_17_92 = 0 and FIH = 0 or ERK = 0 and mTORC1 = 1 and S6K = 0 and Hypoxia = 1 and pVHL = 0 and miR_17_92 = 0 or ERK = 0 and mTORC1 = 1 and S6K = 0 and Hypoxia = 1 and pVHL = 1 and PHD1_2 = 0 and miR_17_92 = 0 or ERK = 0 and mTORC1 = 1 and S6K = 1 and eIF4E = 0 and Hypoxia = 0 and pVHL = 0 and miR_17_92 = 0 and FIH = 0 or ERK = 0 and mTORC1 = 1 and S6K = 1 and eIF4E = 0 and Hypoxia = 0 and pVHL = 1 and PHD1_2 = 0 and miR_17_92 = 0 and FIH = 0 or ERK = 0 and mTORC1 = 1 and S6K = 1 and eIF4E = 0 and Hypoxia = 1 and pVHL = 0 and miR_17_92 = 0 or ERK = 0 and mTORC1 = 1 and S6K = 1 and eIF4E = 0 and Hypoxia = 1 and pVHL = 1 and PHD1_2 = 0 and miR_17_92 = 0 or ERK = 0 and mTORC1 = 1 and S6K = 1 and eIF4E = 1 or ERK = 1 and FoxO3 = 0 or ERK = 1 and FoxO3 = 1 and mTORC1 = 0 and GSK3 = 0 or ERK = 1 and FoxO3 = 1 and mTORC1 = 0 and GSK3 = 1 and Hypoxia = 0 and pVHL = 0 and miR_17_92 = 0 and FIH = 0 or ERK = 1 and FoxO3 = 1 and mTORC1 = 0 and GSK3 = 1 and Hypoxia = 0 and pVHL = 1 and PHD1_2 = 0 and miR_17_92 = 0 and FIH = 0 or ERK = 1 and FoxO3 = 1 and mTORC1 = 0 and GSK3 = 1 and Hypoxia = 1 and pVHL = 0 and miR_17_92 = 0 or ERK = 1 and FoxO3 = 1 and mTORC1 = 0 and GSK3 = 1 and Hypoxia = 1 and pVHL = 1 and PHD1_2 = 0 and miR_17_92 = 0 or ERK = 1 and FoxO3 = 1 and mTORC1 = 1 and S6K = 0 and GSK3 = 0 or ERK = 1 and FoxO3 = 1 and mTORC1 = 1 and S6K = 0 and GSK3 = 1 and Hypoxia = 0 and pVHL = 0 and miR_17_92 = 0 and FIH = 0 or ERK = 1 and FoxO3 = 1 and mTORC1 = 1 and S6K = 0 and GSK3 = 1 and Hypoxia = 0 and pVHL = 1 and PHD1_2 = 0 and miR_17_92 = 0 and FIH = 0 or ERK = 1 and FoxO3 = 1 and mTORC1 = 1 and S6K = 0 and GSK3 = 1 and Hypoxia = 1 and pVHL = 0 and miR_17_92 = 0 or ERK = 1 and FoxO3 = 1 and mTORC1 = 1 and S6K = 0 and GSK3 = 1 and Hypoxia = 1 and pVHL = 1 and PHD1_2 = 0 and miR_17_92 = 0 or ERK = 1 and FoxO3 = 1 and mTORC1 = 1 and S6K = 1 and eIF4E = 0 and GSK3 = 0 or ERK = 1 and FoxO3 = 1 and mTORC1 = 1 and S6K = 1 and eIF4E = 0 and GSK3 = 1 and Hypoxia = 0 and pVHL = 0 and miR_17_92 = 0 and FIH = 0 or ERK = 1 and FoxO3 = 1 and mTORC1 = 1 and S6K = 1 and eIF4E = 0 and GSK3 = 1 and Hypoxia = 0 and pVHL = 1 and PHD1_2 = 0 and miR_17_92 = 0 and FIH = 0 or ERK = 1 and FoxO3 = 1 and mTORC1 = 1 and S6K = 1 and eIF4E = 0 and GSK3 = 1 and Hypoxia = 1 and pVHL = 0 and miR_17_92 = 0 or ERK = 1 and FoxO3 = 1 and mTORC1 = 1 and S6K = 1 and eIF4E = 0 and GSK3 = 1 and Hypoxia = 1 and pVHL = 1 and PHD1_2 = 0 and miR_17_92 = 0 or ERK = 1 and FoxO3 = 1 and mTORC1 = 1 and S6K = 1 and eIF4E = 1; otherwise 0
   inputs: ERK (activates), FoxO3 (inhibits), mTORC1 (activates), S6K (activates), eIF4E (activates), GSK3 (inhibits), Hypoxia (activates), pVHL (inhibits), PHD1_2 (inhibits), miR_17_92 (inhibits), FIH (inhibits)
- Hif1a_High: level 1 if miR_200_c = 0 and Hypoxia = 0 and Hif1a_basal = 1 and pVHL = 0 or miR_200_c = 0 and Hypoxia = 0 and Hif1a_basal = 1 and pVHL = 1 and PHD1_2 = 0 or miR_200_c = 0 and Hypoxia = 1 and Hif1a_basal = 1 or miR_200_c = 1 and Hypoxia = 0 and Hif1a_basal = 1 and pVHL = 0 or miR_200_c = 1 and Hypoxia = 0 and Hif1a_basal = 1 and pVHL = 1 and PHD1_2 = 0 or miR_200_c = 1 and Hypoxia = 1 and Hif1a_basal = 1 and pVHL = 0 or miR_200_c = 1 and Hypoxia = 1 and Hif1a_basal = 1 and pVHL = 1 and PHD1_2 = 0 or miR_200_c = 1 and Hypoxia = 1 and Hif1a_basal = 1 and pVHL = 1 and PHD1_2 = 1 and miR_17_92 = 0 or miR_200_c = 1 and Hypoxia = 1 and Hif1a_basal = 1 and pVHL = 1 and PHD1_2 = 1 and miR_17_92 = 1 and FIH = 0; otherwise 0
   inputs: miR_200_c (inhibits), Hypoxia (activates), Hif1a_basal (activates), pVHL (inhibits), PHD1_2 (inhibits), miR_17_92 (inhibits), FIH (inhibits)
- ROS: level 1 if Hypoxia = 1; otherwise 0
   inputs: Hypoxia (activates)
- pVHL: level 1 if Hypoxia = 0; otherwise 0
   inputs: Hypoxia (inhibits)
- PHD1_2: level 1 if Src_High = 0 and Hypoxia = 0 or Src_High = 1 and Rac1_H = 0 and Hypoxia = 0 or Src_High = 1 and Rac1_H = 1 and SMAD2_3_4 = 0 and Hypoxia = 0; otherwise 0
   inputs: Src_High (inhibits), Rac1_H (inhibits), SMAD2_3_4 (inhibits), Hypoxia (inhibits)
- miR_17_92: level 1 if Myc = 1; otherwise 0
   inputs: Myc (activates)
- FIH: level 1 if Hypoxia = 0; otherwise 0
   inputs: Hypoxia (inhibits)
- p21: level 1 if p21_mRNA = 1 and Myc = 0 and Casp3 = 0 or p21_mRNA = 1 and Myc = 1 and CyclinE = 0 and Casp3 = 0; otherwise 0
   inputs: p21_mRNA (activates), Myc (inhibits), CyclinE (inhibits), Casp3 (inhibits)
- pRB: level 1 if p27Kip1 = 0 and CyclinD1 = 0 and CyclinE = 0 and CyclinA = 0 and Casp3 = 0 or p27Kip1 = 1 and CyclinD1 = 0 and CyclinA = 0 and Casp3 = 0; otherwise 0
   inputs: p27Kip1 (activates), CyclinD1 (inhibits), CyclinE (inhibits), CyclinA (inhibits), Casp3 (inhibits)
- p27Kip1: level 1 if FoxO3 = 0 and FoxO1 = 0 and Necl5 = 0 and CyclinD1 = 0 and CyclinA = 0 and CyclinB = 0 and Casp3 = 0 or FoxO3 = 0 and FoxO1 = 0 and Necl5 = 0 and CyclinD1 = 0 and CyclinA = 0 and CyclinB = 1 and Cdk1 = 0 and Casp3 = 0 or FoxO3 = 0 and FoxO1 = 0 and Necl5 = 1 and CyclinD1 = 0 and CyclinE = 0 and CyclinA = 0 and CyclinB = 0 and Casp3 = 0 or FoxO3 = 0 and FoxO1 = 0 and Necl5 = 1 and CyclinD1 = 0 and CyclinE = 0 and CyclinA = 0 and CyclinB = 1 and Cdk1 = 0 and Casp3 = 0 or FoxO3 = 0 and FoxO1 = 1 and Necl5 = 0 and CyclinD1 = 0 and CyclinE = 0 and CyclinB = 0 and Casp3 = 0 or FoxO3 = 0 and FoxO1 = 1 and Necl5 = 0 and CyclinD1 = 0 and CyclinE = 0 and CyclinB = 1 and Cdk1 = 0 and Casp3 = 0 or FoxO3 = 0 and FoxO1 = 1 and Necl5 = 0 and CyclinD1 = 0 and CyclinE = 1 and CyclinA = 0 and CyclinB = 0 and Casp3 = 0 or FoxO3 = 0 and FoxO1 = 1 and Necl5 = 0 and CyclinD1 = 0 and CyclinE = 1 and CyclinA = 0 and CyclinB = 1 and Cdk1 = 0 and Casp3 = 0 or FoxO3 = 0 and FoxO1 = 1 and Necl5 = 1 and CyclinD1 = 0 and CyclinA = 0 and CyclinB = 0 and Casp3 = 0 or FoxO3 = 0 and FoxO1 = 1 and Necl5 = 1 and CyclinD1 = 0 and CyclinA = 0 and CyclinB = 1 and Cdk1 = 0 and Casp3 = 0 or FoxO3 = 1 and FoxO1 = 0 and Necl5 = 0 and CyclinD1 = 0 and CyclinE = 0 and CyclinB = 0 and Casp3 = 0 or FoxO3 = 1 and FoxO1 = 0 and Necl5 = 0 and CyclinD1 = 0 and CyclinE = 0 and CyclinB = 1 and Cdk1 = 0 and Casp3 = 0 or FoxO3 = 1 and FoxO1 = 0 and Necl5 = 0 and CyclinD1 = 0 and CyclinE = 1 and CyclinA = 0 and CyclinB = 0 and Casp3 = 0 or FoxO3 = 1 and FoxO1 = 0 and Necl5 = 0 and CyclinD1 = 0 and CyclinE = 1 and CyclinA = 0 and CyclinB = 1 and Cdk1 = 0 and Casp3 = 0 or FoxO3 = 1 and FoxO1 = 0 and Necl5 = 1 and CyclinD1 = 0 and CyclinA = 0 and CyclinB = 0 and Casp3 = 0 or FoxO3 = 1 and FoxO1 = 0 and Necl5 = 1 and CyclinD1 = 0 and CyclinA = 0 and CyclinB = 1 and Cdk1 = 0 and Casp3 = 0 or FoxO3 = 1 and FoxO1 = 1 and Necl5 = 0 and CyclinD1 = 0 and CyclinB = 0 and Casp3 = 0 or FoxO3 = 1 and FoxO1 = 1 and Necl5 = 0 and CyclinD1 = 0 and CyclinB = 1 and Cdk1 = 0 and Casp3 = 0 or FoxO3 = 1 and FoxO1 = 1 and Necl5 = 1 and CyclinD1 = 0 and CyclinE = 0 and CyclinB = 0 and Casp3 = 0 or FoxO3 = 1 and FoxO1 = 1 and Necl5 = 1 and CyclinD1 = 0 and CyclinE = 0 and CyclinB = 1 and Cdk1 = 0 and Casp3 = 0 or FoxO3 = 1 and FoxO1 = 1 and Necl5 = 1 and CyclinD1 = 0 and CyclinE = 1 and CyclinA = 0 and CyclinB = 0 and Casp3 = 0 or FoxO3 = 1 and FoxO1 = 1 and Necl5 = 1 and CyclinD1 = 0 and CyclinE = 1 and CyclinA = 0 and CyclinB = 1 and Cdk1 = 0 and Casp3 = 0; otherwise 0
   inputs: FoxO3 (activates), FoxO1 (activates), Necl5 (inhibits), CyclinD1 (inhibits), CyclinE (inhibits), CyclinA (inhibits), CyclinB (inhibits), Cdk1 (inhibits), Casp3 (inhibits)
- Myc: level 1 if ERK = 0 and eIF4E = 0 and GSK3 = 0 and Hif1a_High = 0 and pRB = 0 and E2F1 = 1 or ERK = 0 and eIF4E = 1 and GSK3 = 0 and YAP = 0 and Hif1a_High = 0 and pRB = 0 and E2F1 = 1 or ERK = 0 and eIF4E = 1 and GSK3 = 0 and YAP = 1 and SMAD2_3_4 = 0 and b_catenin_TCF4 = 0 and Hif1a_High = 0 and pRB = 0 and E2F1 = 1 or ERK = 0 and eIF4E = 1 and GSK3 = 0 and YAP = 1 and SMAD2_3_4 = 0 and b_catenin_TCF4 = 1 and Hif1a_High = 0 or ERK = 0 and eIF4E = 1 and GSK3 = 0 and YAP = 1 and SMAD2_3_4 = 1 and Hif1a_High = 0 and pRB = 0 and E2F1 = 1 or ERK = 0 and eIF4E = 1 and GSK3 = 1 and Hif1a_High = 0 and pRB = 0 and E2F1 = 1 or ERK = 1 and eIF4E = 0 and YAP = 0 and Hif1a_High = 0 and pRB = 0 and E2F1 = 1 or ERK = 1 and eIF4E = 0 and YAP = 1 and SMAD2_3_4 = 0 and bcatenin_Hif1a_complex = 0 and Hif1a_High = 0 or ERK = 1 and eIF4E = 0 and YAP = 1 and SMAD2_3_4 = 0 and bcatenin_Hif1a_complex = 1 and b_catenin_TCF4 = 0 and Hif1a_High = 0 and pRB = 0 and E2F1 = 1 or ERK = 1 and eIF4E = 0 and YAP = 1 and SMAD2_3_4 = 0 and bcatenin_Hif1a_complex = 1 and b_catenin_TCF4 = 1 and Hif1a_High = 0 or ERK = 1 and eIF4E = 0 and YAP = 1 and SMAD2_3_4 = 1 and Hif1a_High = 0 and pRB = 0 and E2F1 = 1 or ERK = 1 and eIF4E = 1 and GSK3 = 0 and Hif1a_High = 0 or ERK = 1 and eIF4E = 1 and GSK3 = 1 and YAP = 0 and Hif1a_High = 0 and pRB = 0 and E2F1 = 1 or ERK = 1 and eIF4E = 1 and GSK3 = 1 and YAP = 1 and SMAD2_3_4 = 0 and bcatenin_Hif1a_complex = 0 and Hif1a_High = 0 or ERK = 1 and eIF4E = 1 and GSK3 = 1 and YAP = 1 and SMAD2_3_4 = 0 and bcatenin_Hif1a_complex = 1 and b_catenin_TCF4 = 0 and Hif1a_High = 0 and pRB = 0 and E2F1 = 1 or ERK = 1 and eIF4E = 1 and GSK3 = 1 and YAP = 1 and SMAD2_3_4 = 0 and bcatenin_Hif1a_complex = 1 and b_catenin_TCF4 = 1 and Hif1a_High = 0 or ERK = 1 and eIF4E = 1 and GSK3 = 1 and YAP = 1 and SMAD2_3_4 = 1 and Hif1a_High = 0 and pRB = 0 and E2F1 = 1; otherwise 0
   inputs: ERK (activates), eIF4E (activates), GSK3 (inhibits), YAP (activates), SMAD2_3_4 (inhibits), bcatenin_Hif1a_complex (inhibits), b_catenin_TCF4 (activates), Hif1a_High (inhibits), pRB (inhibits), E2F1 (activates)
- CyclinD1: level 1 if GSK3 = 0 and YAP = 0 and p15 = 0 and p21 = 0 and Myc = 1 and E2F1 = 1 and CHK1 = 0 or GSK3 = 0 and YAP = 0 and p15 = 0 and p21 = 1 and pRB = 0 and Myc = 1 and E2F1 = 1 and CHK1 = 0 or GSK3 = 0 and YAP = 1 and p15 = 0 and p21 = 0 and Myc = 0 and E2F1 = 1 and CHK1 = 0 or GSK3 = 0 and YAP = 1 and p15 = 0 and p21 = 0 and Myc = 1 and CHK1 = 0 or GSK3 = 0 and YAP = 1 and p15 = 0 and p21 = 1 and pRB = 0 and Myc = 0 and CyclinD1 = 1 and E2F1 = 1 and CHK1 = 0 or GSK3 = 0 and YAP = 1 and p15 = 0 and p21 = 1 and pRB = 0 and Myc = 1 and E2F1 = 1 and CHK1 = 0 or GSK3 = 1 and YAP = 0 and p15 = 0 and p21 = 0 and Myc = 1 and E2F1 = 1 and CHK1 = 0 or GSK3 = 1 and YAP = 0 and p15 = 0 and p21 = 1 and pRB = 0 and Myc = 1 and CyclinD1 = 1 and E2F1 = 1 and CHK1 = 0 or GSK3 = 1 and YAP = 1 and p15 = 0 and p21 = 0 and Myc = 0 and CyclinD1 = 1 and E2F1 = 1 and CHK1 = 0 or GSK3 = 1 and YAP = 1 and p15 = 0 and p21 = 0 and Myc = 1 and CyclinD1 = 0 and E2F1 = 1 and CHK1 = 0 or GSK3 = 1 and YAP = 1 and p15 = 0 and p21 = 0 and Myc = 1 and CyclinD1 = 1 and CHK1 = 0 or GSK3 = 1 and YAP = 1 and p15 = 0 and p21 = 1 and pRB = 0 and Myc = 1 and CyclinD1 = 1 and E2F1 = 1 and CHK1 = 0; otherwise 0
   inputs: GSK3 (inhibits), YAP (activates), p15 (inhibits), p21 (inhibits), pRB (inhibits), Myc (activates), CyclinD1 (activates), E2F1 (activates), CHK1 (inhibits)
- E2F1: level 1 if YAP = 0 and pRB = 0 and Myc = 1 and E2F1 = 1 and CyclinA = 0 and CAD = 0 or YAP = 1 and pRB = 0 and Myc = 0 and E2F1 = 1 and CyclinA = 0 and CAD = 0 or YAP = 1 and pRB = 0 and Myc = 1 and CyclinA = 0 and CAD = 0; otherwise 0
   inputs: YAP (activates), pRB (inhibits), Myc (activates), E2F1 (activates), CyclinA (inhibits), CAD (inhibits)
- CyclinE: level 1 if Hif1a_basal = 0 and pRB = 0 and p27Kip1 = 0 and E2F1 = 1 and CyclinE = 1 and Cdc6 = 1 and Pre_RC = 1 and CHK1 = 0 and Casp3 = 0 or Hif1a_basal = 1 and pRB = 0 and p27Kip1 = 0 and E2F1 = 1 and Cdc6 = 1 and Pre_RC = 1 and CHK1 = 0 and Casp3 = 0; otherwise 0
   inputs: Hif1a_basal (activates), pRB (inhibits), p27Kip1 (inhibits), E2F1 (activates), CyclinE (activates), Cdc6 (activates), Pre_RC (activates), CHK1 (inhibits), Casp3 (inhibits)
- ORC: level 1 if E2F1 = 0 and Cdc6 = 1 and Cdt1 = 1 and Pre_RC = 1 or E2F1 = 1; otherwise 0
   inputs: E2F1 (activates), Cdc6 (activates), Cdt1 (activates), Pre_RC (activates)
- Cdc6: level 1 if E2F1 = 0 and ORC = 1 and Cdc6 = 1 and Cdt1 = 1 and Pre_RC = 1 and CyclinA = 0 and Casp3 = 0 or E2F1 = 0 and ORC = 1 and Cdc6 = 1 and Cdt1 = 1 and Pre_RC = 1 and CyclinA = 1 and f4N_DNA = 0 and Casp3 = 0 or E2F1 = 1 and ORC = 1 and Cdc6 = 0 and Plk1 = 0 and CyclinA = 0 and Casp3 = 0 or E2F1 = 1 and ORC = 1 and Cdc6 = 0 and Plk1 = 0 and CyclinA = 1 and f4N_DNA = 0 and Casp3 = 0 or E2F1 = 1 and ORC = 1 and Cdc6 = 1 and Cdt1 = 0 and Plk1 = 0 and CyclinA = 0 and Casp3 = 0 or E2F1 = 1 and ORC = 1 and Cdc6 = 1 and Cdt1 = 0 and Plk1 = 0 and CyclinA = 1 and f4N_DNA = 0 and Casp3 = 0 or E2F1 = 1 and ORC = 1 and Cdc6 = 1 and Cdt1 = 1 and Pre_RC = 0 and Plk1 = 0 and CyclinA = 0 and Casp3 = 0 or E2F1 = 1 and ORC = 1 and Cdc6 = 1 and Cdt1 = 1 and Pre_RC = 0 and Plk1 = 0 and CyclinA = 1 and f4N_DNA = 0 and Casp3 = 0 or E2F1 = 1 and ORC = 1 and Cdc6 = 1 and Cdt1 = 1 and Pre_RC = 1 and CyclinA = 0 and Casp3 = 0 or E2F1 = 1 and ORC = 1 and Cdc6 = 1 and Cdt1 = 1 and Pre_RC = 1 and CyclinA = 1 and f4N_DNA = 0 and Casp3 = 0; otherwise 0
   inputs: E2F1 (activates), ORC (activates), Cdc6 (activates), Cdt1 (activates), Pre_RC (activates), Plk1 (inhibits), CyclinA (inhibits), f4N_DNA (inhibits), Casp3 (inhibits)
- Cdt1: level 1 if pRB = 0 and Myc = 0 and E2F1 = 1 and CyclinE = 0 and ORC = 1 and Cdc6 = 1 and geminin = 0 or pRB = 0 and Myc = 0 and E2F1 = 1 and CyclinE = 1 and ORC = 1 and Cdc6 = 1 and geminin = 0 and Cdc25A = 0 or pRB = 0 and Myc = 0 and E2F1 = 1 and CyclinE = 1 and ORC = 1 and Cdc6 = 1 and geminin = 0 and Cdc25A = 1 and CyclinA = 0 or pRB = 0 and Myc = 1 and E2F1 = 0 and CyclinE = 0 and ORC = 1 and Cdc6 = 1 and Pre_RC = 1 and geminin = 0 or pRB = 0 and Myc = 1 and E2F1 = 0 and CyclinE = 1 and ORC = 1 and Cdc6 = 1 and Pre_RC = 1 and geminin = 0 and Cdc25A = 0 or pRB = 0 and Myc = 1 and E2F1 = 0 and CyclinE = 1 and ORC = 1 and Cdc6 = 1 and Pre_RC = 1 and geminin = 0 and Cdc25A = 1 and CyclinA = 0 or pRB = 0 and Myc = 1 and E2F1 = 1 and CyclinE = 0 and ORC = 1 and Cdc6 = 1 and geminin = 0 or pRB = 0 and Myc = 1 and E2F1 = 1 and CyclinE = 1 and ORC = 1 and Cdc6 = 1 and geminin = 0 and Cdc25A = 0 or pRB = 0 and Myc = 1 and E2F1 = 1 and CyclinE = 1 and ORC = 1 and Cdc6 = 1 and geminin = 0 and Cdc25A = 1 and CyclinA = 0 or pRB = 1 and Myc = 0 and E2F1 = 1 and CyclinE = 0 and ORC = 1 and Cdc6 = 1 and Pre_RC = 1 and geminin = 0 or pRB = 1 and Myc = 0 and E2F1 = 1 and CyclinE = 1 and ORC = 1 and Cdc6 = 1 and Pre_RC = 1 and geminin = 0 and Cdc25A = 0 or pRB = 1 and Myc = 0 and E2F1 = 1 and CyclinE = 1 and ORC = 1 and Cdc6 = 1 and Pre_RC = 1 and geminin = 0 and Cdc25A = 1 and CyclinA = 0 or pRB = 1 and Myc = 1 and E2F1 = 0 and CyclinE = 0 and ORC = 1 and Cdc6 = 1 and Pre_RC = 1 and geminin = 0 or pRB = 1 and Myc = 1 and E2F1 = 0 and CyclinE = 1 and ORC = 1 and Cdc6 = 1 and Pre_RC = 1 and geminin = 0 and Cdc25A = 0 or pRB = 1 and Myc = 1 and E2F1 = 0 and CyclinE = 1 and ORC = 1 and Cdc6 = 1 and Pre_RC = 1 and geminin = 0 and Cdc25A = 1 and CyclinA = 0 or pRB = 1 and Myc = 1 and E2F1 = 1 and CyclinE = 0 and ORC = 1 and Cdc6 = 1 and geminin = 0 or pRB = 1 and Myc = 1 and E2F1 = 1 and CyclinE = 1 and ORC = 1 and Cdc6 = 1 and geminin = 0 and Cdc25A = 0 or pRB = 1 and Myc = 1 and E2F1 = 1 and CyclinE = 1 and ORC = 1 and Cdc6 = 1 and geminin = 0 and Cdc25A = 1 and CyclinA = 0; otherwise 0
   inputs: pRB (inhibits), Myc (activates), E2F1 (activates), CyclinE (inhibits), ORC (activates), Cdc6 (activates), Pre_RC (activates), geminin (inhibits), Cdc25A (inhibits), CyclinA (inhibits)
- Pre_RC: level 1 if ORC = 1 and Cdc6 = 1 and Cdt1 = 1 and Replication = 0 or ORC = 1 and Cdc6 = 1 and Cdt1 = 1 and Replication = 1 and f4N_DNA = 0; otherwise 0
   inputs: ORC (activates), Cdc6 (activates), Cdt1 (activates), Replication (inhibits), f4N_DNA (inhibits)
- geminin: level 1 if E2F1 = 1 and pAPC = 0 and Cdh1 = 0 or E2F1 = 1 and pAPC = 1 and Cdc20 = 0 and Cdh1 = 0; otherwise 0
   inputs: E2F1 (activates), pAPC (inhibits), Cdc20 (inhibits), Cdh1 (inhibits)
- CyclinA_mRNA: level 1 if pRB = 0 and E2F1 = 0 and FoxM1 = 1 and CAD = 0 or pRB = 0 and E2F1 = 1 and CAD = 0 or pRB = 1 and FoxM1 = 1 and CAD = 0; otherwise 0
   inputs: pRB (inhibits), E2F1 (activates), FoxM1 (activates), CAD (inhibits)
- Emi1: level 1 if p21 = 0 and Plk1 = 0 or p21 = 0 and Plk1 = 1 and CyclinB = 0 or p21 = 0 and Plk1 = 1 and CyclinB = 1 and Cdk1 = 0 or p21 = 0 and Plk1 = 1 and CyclinB = 1 and Cdk1 = 1 and U_Kinetochores = 0 and A_Kinetochores = 0 or p21 = 1 and pRB = 0 and Plk1 = 0 or p21 = 1 and pRB = 0 and Plk1 = 1 and CyclinB = 0 or p21 = 1 and pRB = 0 and Plk1 = 1 and CyclinB = 1 and Cdk1 = 0 or p21 = 1 and pRB = 0 and Plk1 = 1 and CyclinB = 1 and Cdk1 = 1 and U_Kinetochores = 0 and A_Kinetochores = 0 or p21 = 1 and pRB = 1 and E2F1 = 1 and Plk1 = 0 or p21 = 1 and pRB = 1 and E2F1 = 1 and Plk1 = 1 and CyclinB = 0 or p21 = 1 and pRB = 1 and E2F1 = 1 and Plk1 = 1 and CyclinB = 1 and Cdk1 = 0 or p21 = 1 and pRB = 1 and E2F1 = 1 and Plk1 = 1 and CyclinB = 1 and Cdk1 = 1 and U_Kinetochores = 0 and A_Kinetochores = 0; otherwise 0
   inputs: p21 (inhibits), pRB (inhibits), E2F1 (activates), Plk1 (inhibits), CyclinB (inhibits), Cdk1 (inhibits), U_Kinetochores (inhibits), A_Kinetochores (inhibits)
- FoxM1: level 1 if YAP = 0 and Myc = 0 and Cdc25A = 0 and Plk1 = 1 and CyclinB = 1 and Cdk1 = 1 or YAP = 0 and Myc = 0 and Cdc25A = 1 and Cdc25B = 0 and Plk1 = 1 and CyclinB = 1 and Cdk1 = 1 or YAP = 0 and Myc = 0 and Cdc25A = 1 and Cdc25B = 1 and Plk1 = 0 and CyclinA = 1 or YAP = 0 and Myc = 0 and Cdc25A = 1 and Cdc25B = 1 and Plk1 = 1 and CyclinA = 0 and CyclinB = 1 and Cdk1 = 1 or YAP = 0 and Myc = 0 and Cdc25A = 1 and Cdc25B = 1 and Plk1 = 1 and CyclinA = 1 or YAP = 0 and Myc = 1 and CyclinE = 0 and Cdc25A = 0 and Plk1 = 1 and CyclinB = 1 and Cdk1 = 1 or YAP = 0 and Myc = 1 and CyclinE = 0 and Cdc25A = 1 and Cdc25B = 0 and Plk1 = 1 and CyclinB = 1 and Cdk1 = 1 or YAP = 0 and Myc = 1 and CyclinE = 0 and Cdc25A = 1 and Cdc25B = 1 and Plk1 = 0 and CyclinA = 1 or YAP = 0 and Myc = 1 and CyclinE = 0 and Cdc25A = 1 and Cdc25B = 1 and Plk1 = 1 and CyclinA = 0 and CyclinB = 1 and Cdk1 = 1 or YAP = 0 and Myc = 1 and CyclinE = 0 and Cdc25A = 1 and Cdc25B = 1 and Plk1 = 1 and CyclinA = 1 or YAP = 0 and Myc = 1 and CyclinE = 1 or YAP = 1 and CyclinE = 0 and Cdc25A = 0 and Plk1 = 1 and CyclinB = 1 and Cdk1 = 1 or YAP = 1 and CyclinE = 0 and Cdc25A = 1 and Cdc25B = 0 and Plk1 = 1 and CyclinB = 1 and Cdk1 = 1 or YAP = 1 and CyclinE = 0 and Cdc25A = 1 and Cdc25B = 1 and Plk1 = 0 and CyclinA = 1 or YAP = 1 and CyclinE = 0 and Cdc25A = 1 and Cdc25B = 1 and Plk1 = 1 and CyclinA = 0 and CyclinB = 1 and Cdk1 = 1 or YAP = 1 and CyclinE = 0 and Cdc25A = 1 and Cdc25B = 1 and Plk1 = 1 and CyclinA = 1 or YAP = 1 and CyclinE = 1; otherwise 0
   inputs: YAP (activates), Myc (activates), CyclinE (activates), Cdc25A (activates), Cdc25B (activates), Plk1 (activates), CyclinA (activates), CyclinB (activates), Cdk1 (activates)

This is model_id (BioModels MODEL2506050001). (part 3 of 4)